One subsystem of Bordbar2011_TissueSpecific-Hepatocyte_MetabolicNetwork (BioModels MODEL1111070001), a genome-scale metabolic model of Homo sapiens: 1 reaction and 2 genes.

1. L-asparaginase, EC 3.5.1.1, 3.5.1.38, 3.5.5.4
   L-Asparagine + H2O => L-Aspartate + Ammonium  (cytoplasm)
   Genes: NM_025080.2 or NM_001083926.1

Subsystem: Asparagine Metabolism